Drug group: Trovafloxacin
KEGG drug group DG00625

Class
* Antibacterial
* DG01550  Quinolone
* DG01549  Fluoroquinolone

Members
* D08654  Trovafloxacin (INN)
* D02123  Trovafloxacin mesylate (USAN)

Comment
* ATC code: J01MA13
